FBXO22: innate immunity interactions
Curated in InnateDB. Organism: Homo sapiens.

- CUL1 physically associates with FBXO22 (physical association). anti tag coimmunoprecipitation, epithelial cell, embryonic kidney cell line, PMID 21145461